MNXR170925: tubulinyl-Tyr carboxypeptidase

Reaction: C-terminal L-alpha-aminoacyl-L-glutamyl-L-glutamyl-L-tyrosyl-[tubulin] + H2O = C-terminal L-alpha-aminoacyl-L-glutamyl-L-glutamyl-[tubulin] + L-tyrosine
Not balanced or not checked.
Compounds:
- C-terminal L-alpha-aminoacyl-L-glutamyl-L-glutamyl-L-tyrosyl-[tubulin] (MNXM1134991; rheaG:16434)
- H2O (WATER; mnx:WATER), H2O, charge 0, SMILES [H]O[H]
- C-terminal L-alpha-aminoacyl-L-glutamyl-L-glutamyl-[tubulin] (MNXM1134992; rheaG:16435)
- L-tyrosine (MNXM76; chebi:58315), C9H11NO3, charge 0, SMILES [NH3+][C@@H](CC1=CC=C(O)C=C1)C(=O)[O-]
EC numbers: 3.4.17.17 (tubulinyl-Tyr carboxypeptidase)

The same reaction in each source database:
- Rhea 57444: C-terminal L-alpha-aminoacyl-L-glutamyl-L-glutamyl-L-tyrosyl-[tubulin] + H2O = C-terminal L-alpha-aminoacyl-L-glutamyl-L-glutamyl-[tubulin] + L-tyrosine
